Causal activity model. Organism: Escherichia coli K-12.

1. phosphorelay sensor kinase activity, enabled by EvgS [direct assay: PMID 10825546, PMID 26151934, PMID 9535079]
   input: EvgA [PMID 17998538]
   part of: signal transduction [GO_REF:0000002, PMID 15126461, PMID 26151934, PMID 9535079]
   small-molecule activator (+): hydron
   directly positively regulates (+) step 2 (EvgA DNA-binding transcription activator activity) [direct assay: PMID 10825546, PMID 26151934, PMID 9535079]

2. DNA-binding transcription activator activity, enabled by EvgA [direct assay: PMID 12694615, PMID 17998538]
   input: SafA [PMID 12694615]
   part of: signal transduction [PMID 17998538, PMID 9535079]
   indirectly positively regulates (+) step 3 (SafA protein histidine kinase binding) [direct assay: PMID 12694615, PMID 17998538]

3. protein histidine kinase binding, enabled by SafA [physical interaction: PMID 23563556]
   part of: positive regulation of phosphorelay signal transduction system [PMID 23563556]
   directly positively regulates (+) step 4 (PhoQ phosphorelay sensor kinase activity) [direct assay: PMID 17998538]

4. phosphorelay sensor kinase activity, enabled by PhoQ [direct assay: PMID 23563556]
   input: PhoP [PMID 23563556]
   part of: phosphorelay signal transduction system [GO_REF:0000033, PMID 23563556]
   small-molecule activator (+): hydron
   directly positively regulates (+) step 5 (PhoP DNA-binding transcription activator activity) [sequence similarity: GO_REF:0000024]

5. DNA-binding transcription activator activity, enabled by PhoP [sequence similarity: GO_REF:0000024]
   part of: positive regulation of DNA-templated transcription (part of phosphorelay signal transduction system) [PMID 12813061]

Gene products: EvgA, EvgS, PhoP, PhoQ, SafA

Model: regulation of phosphorelay signal transduction enabled by SafA (Ecoli)